A compound

## Properties
* Formula: C20H28O6
* Exact mass: 364.1886
* Mol weight: 364.43

## Pathways
* Inflammatory mediator regulation of TRP channels (map04750)

## Classification
* Lipids > PR  Prenol lipids > PR01 Isoprenoids > PR0104 C20 isoprenoids (diterpenes) > PR010433 Tigliane and ingenane diterpenoids
* Phytochemical compounds > Terpenoids > Diterpenoids (C20) > Tiglianes
* Natural toxins > Phytotoxins > Terpenoids > Diterpenoids

The compound described above: Phorbol
KEGG compound C09155

## Cross-references
* CAS: 17673-25-5
* PubChem: 11347
* ChEBI: 8116
* LIPIDMAPS: LMPR0104330001
* KNApSAcK: C00003465
* J-GLOBAL: J9.694F
